Automatic matches of the figure's words to Homo sapiens gene names (unchecked): STAT1, IRF9, IRF3

Caption: Mtb induces the production of IFN-β in infected cells via release of bacterial DNA (eDNA) (, –) or damage to host cell mitochondria followed by increased mitochondrial DNA (mtDNA) in the cytosol (). All these factors initiate the STING/TBK1 signaling pathway that leads to activation of the transcription factor IRF-3 and increased IFN-β production. The secreted IFN-β acts on bystander cells to increase secretion of IL-10 and IL-1Ra which lead to increased host cell necrosis and tissue damage, thus exacerbating the disease outcome (). Here we show that Mtb inhibits autocrine IFNAR-signaling which limits not only the production of IFN-β but also the expression of genes with host cell defense properties such as Nos2.
Paper: Mycobacterium tuberculosis inhibits autocrine type I interferon signaling to increase intracellular survival. Dallas A. Banks, et al. J Immunol. ;202(8):2348-2359. PMC6456408, F7
Pathway figure: Type I IFN signaling and production in Mtb-infected cells
